Organism: Homo sapiens

Regulation collected from pathway and interaction resources:
POU5F1+SOX2 complex activates [this gene product] [SPIKE; PMID 10409735]
POU5F1 (POU domain, class 5, transcription factor 1) induces transcription of [this gene product] [ExTRI, GEREDB, NTNU.Curated, Pavlidis2021, TFactS; PMID 10409735, 12615074, 15923625]
SOX2 (Transcription factor SOX-2) induces transcription of [this gene product] [PAZAR, Pavlidis2021, TFactS, DoRothEA confidence D; PMID 10409735, 17324942]
Binding partners, no direction known: ATF2 [HPRD, Lit-BM-17, SPIKE; PMID 9524124]

Intercellular roles and location: intracellular

Target: UTF1
Identifier: Q5T230
Protein name: Undifferentiated embryonic cell transcription factor 1